Candidate Homo sapiens genes, from OCR of the figure and alias matching: IFNA1, AHR, SOAT1, STAT1, STAT2, STAT3, STAT4, STAT6, STAT5A, STAT5B, PDLIM7, NFKB1, CD274

Caption: Effects of Epstein-Barr virus-encoded products on AHR signaling pathway in B cells. Distinct endogenous and exogenous AHR ligands regulate the metabolism of B cells. EBV-encoded protein EBNA3 enhances dioxin-induced AHR transcriptional activity, which induces the expression of BZLF1. BZLF1 promotes the virus to enter a lytic replication state, inhibits the NF-κB signaling pathway, and affects the expression of PD-L1. EBV-encoded LMP1 can affect the AHR signaling pathway by activating NF-κB
Paper: When AHR signaling pathways meet viral infections. Jieke Hu, et al. Cell Commun Signal. 2023;21:42. PMC9951170, F4
Pathway figure: When AHR signaling pathways meet viral infections
